PF 232798
Homo sapiens, Comparative Toxicogenomics Database, MeSH C530956

Interactions in context:
- PF 232798 binds to and results in decreased activity of CCR5 protein (PMID 21128663)
